2,3,6-Trihydroxypyridine (cpd02185) in ModelSEED biochemistry

formula C5H5NO3, charge 0, mass 127.0; SMILES O=c1[nH]c(O)ccc1O; InChIKey YXJHZIOEJRCYHK-UHFFFAOYSA-N

Synonyms: 6,3-dihydroxy-2-pyridinone; pyridine-2,3,6-triol

KEGG C03458; MetaCyc CPD-14083, CPD-2301; ChEBI 16683

Formed in:
- NADH + O2 + H+ + 2,6-Dihydroxypyridine => H2O + NAD + 2,3,6-Trihydroxypyridine (rxn02881, EC 1.14.13.10)
- H+ + 2-Oxoglutaramate => H2O + 2,3,6-Trihydroxypyridine (rxn23360)
- 2,3,6-Trihydroxypyridine <=> 2,3,6-Trihydroxypyridine (rxn60743)
Consumed in:
- O2 + 2,3,6-Trihydroxypyridine => Blue pigment (rxn07738)
- O2 + 2,3,6-Trihydroxypyridine => CO2 + H+ + Maleamate (rxn07739)
- 2 O2 + 2 2,3,6-Trihydroxypyridine => 2 H2O2 + H+ + Blue pigment (rxn12015)
- 2 2,3,6-Trihydroxypyridine => 5 H+ + Blue pigment (rxn23356)
- 2 2,3,6-Trihydroxypyridine + 2 Acceptor <=> Blue pigment + 2 Donor-H2 (rxn48135)